A pathway in Homo sapiens.

Interactions:
- Late response to stressor leads to GSK3B {P} (dashed line)
- GSK3B {P} leads to FYN:SRC:YES1 complex
- FYN:SRC:YES1 complex leads to FYN:SRC:YES1 complex
- INSR inhibits GSK3B {P} (dashed line; PMID 22819548)
- PI3K (PIK3CA) leads to CEBPB {P} (PMID 14570043)
- CEBPB {P} leads to CEBPB (dashed line)
- ARE (CEBPB, MAF, NRF2 (NFE2L2) {P at Ser40}) -> Phase II enzymes (GCLC:HO-1 (HMOX1):SLC7A11:NQO1:GSTA2:GCLM complex) (transcription/translation)
- ARE (CEBPB, MAF, NRF2 (NFE2L2) {P at Ser40}) -> KEAP1:CUL3:RBX1 complex (transcription/translation)
- KEAP1:CUL3:RBX1 complex leads to NRF2 (NFE2L2):KEAP1:CUL3:RBX1 complex
- NRF2 (NFE2L2):KEAP1:CUL3:RBX1 complex leads to KEAP1 {O} (promoted by Early response to stressor)
- NRF2 (NFE2L2):KEAP1:CUL3:RBX1 complex leads to Proteasome degradation of NRF2
- NRF2 (NFE2L2):KEAP1:CUL3:RBX1 complex is converted to NRF2 (NFE2L2) {P at Ser40} (catalysed by ERK (EPHB2):JNK (MAPK8):P38 (AIMP2):PKC (PRKCA) complex; promoted by Early response to stressor)
- NRF2 (NFE2L2) {P at Ser40} leads to NRF2 (NFE2L2) {P at Ser40} (dashed line)
- NRF2 (NFE2L2) {P at Ser40} leads to NRF2 (NFE2L2) {P at Tyr568} (catalysed by FYN:SRC:YES1 complex; PMID 22819548)
- NRF2 (NFE2L2) {P at Tyr568} leads to Proteasome degradation of NRF2 (dashed line)

Also drawn, without a connecting line: (PGAM5, NRF2 (NFE2L2), KEAP1)

Genes and proteins (23): GSK3B, EPHB2, CEBPB, MAF, PIK3CA, GCLC, MAPK8, AIMP2, NFE2L2, PRKCA, HMOX1, SLC7A11, NQO1, GSTA2, GCLM, KEAP1, FYN, SRC, YES1, INSR, PGAM5, CUL3, RBX1

This is the pathway: NRF2-ARE regulation
Organism: Homo sapiens. WikiPathways WP4357.
Classified as: nuclear factor, erythroid 2 like 2 signaling pathway; oxidative stress response pathway

Under basal conditions, Nrf2 is sequestered to the cytoplasm through binding with Keap1/Cul3/RBX1 and continually degraded via the proteasome. On early response to external stressors, Keap1 is oxidized or Nrf2 is phosphorylated by PKC. Nrf2 then translocates into the nucleus and binds to ARE (antioxidant-responsive) genes in order to increase or decrease transcription. A delayed response to external stressors causes phosphorylation of GSK-3β (by unknown tyrosine kinases), GSK-3β then activates Src kinases, which then translocate to the nucleus. Src kinases phosphorylate Nrf2 (Tyr568) which allows for nuclear export, ubiquitination and degradation of Nrf2. If insulin receptor signaling is initiated, GSK-3β activity is inhibited. Keap1 is also able to regulate Nrf2 activity through sequestration with PGAM5 to the mitochondria. In addition, PI3K also phosphorylates the CEBPB, inducing its translocation to the nucleus where it binds to the CEBPB response element within the xenobiotic response element, in conjunction with NRF2 binding to ARE.

Description was adapted from Fig 1 in Vomhof-Dekrey et al, and Fig 4 in Surh et al.
Protein phosphorylation sites were added based on information from PhosphoSitePlus (R).

Diagram labels: Autoregulatory loop; Nucleus
Notes on components:
- KEAP1 {O}: Cysteine residues are oxidized, causing KEAP1 to dislocate from NRF2
- KEAP1: Cysteine residues are oxidized, causing KEAP1 to dislocate from NRF2
References:
- Surh YJ (2003) Cancer chemoprevention with dietary phytochemicals. Nat Rev Cancer. PMID 14570043
- Niture SK et al. (2014) Regulation of Nrf2-an update. Free Radic Biol Med. PMID 23434765
- Hornbeck PV et al. (2015) PhosphoSitePlus, 2014: mutations, PTMs and recalibrations. Nucleic Acids Res. PMID 25514926
- Vomhof-Dekrey EE et al. (2012) The Nrf2-antioxidant response element pathway: a target for regulating energy metabolism. J Nutr Biochem. PMID 22819548